RHEA:16917: 2,6-dihydroxypyridine 3-monooxygenase

Enzyme classification: EC 1.14.13.10, 2,6-dihydroxypyridine 3-monooxygenase
Equation: 2,6-dihydroxypyridine + NADH + O2 + H(+) = 2,3,6-trihydroxypyridine + NAD(+) + H2O
Left side:
- 2,6-dihydroxypyridine [pyridine-2,6-diol]: CHEBI:17681; formula C5H5NO2, charge 0; SMILES Oc1cccc(O)n1
- NADH [NADH(2−)]: CHEBI:57945; formula C21H27N7O14P2, charge -2; SMILES NC(=O)C1=CN([C@@H]2O[C@H](COP(=O)([O-])OP(=O)([O-])OC[C@H]3O[C@@H](n4cnc5c(N)ncnc54)[C@H](O)[C@@H]3O)[C@@H](O)[C@H]2O)C=CC1
- O2 [dioxygen]: CHEBI:15379; formula O2, charge 0; SMILES O=O
- H(+) [hydron]: CHEBI:15378; formula H, charge 1; SMILES [H+]
Right side:
- 2,3,6-trihydroxypyridine: CHEBI:16683; formula C5H5NO3, charge 0; SMILES Oc1ccc(O)c(O)n1
- NAD(+) [NAD(1−)]: CHEBI:57540; formula C21H26N7O14P2, charge -1; SMILES NC(=O)c1ccc[n+]([C@@H]2O[C@H](COP(=O)([O-])OP(=O)([O-])OC[C@H]3O[C@@H](n4cnc5c(N)ncnc54)[C@H](O)[C@@H]3O)[C@@H](O)[C@H]2O)c1
- H2O [water]: CHEBI:15377; formula H2O, charge 0; SMILES O
Reaction SMILES (left to right): OC1=CC=CC(O)=N1.NC(=O)C1=CN([C@@H]2O[C@H](COP(=O)([O-])OP(=O)([O-])OC[C@H]3O[C@@H](N4C=NC5=C4N=CN=C5N)[C@H](O)[C@@H]3O)[C@@H](O)[C@H]2O)C=CC1.O=O.[H+]>>OC1=CC=C(O)C(O)=N1.NC(=O)C1=CC=C[N+]([C@@H]2O[C@H](COP(=O)([O-])OP(=O)([O-])OC[C@H]3O[C@@H](N4C=NC5=C4N=CN=C5N)[C@H](O)[C@@H]3O)[C@@H](O)[C@H]2O)=C1.[H]O[H]
Status: approved, chemically balanced.
Gene Ontology function: GO:0018663 2,6-dihydroxypyridine 3-monooxygenase activity
Cross-references: MetaCyc 1.14.13.10-RXN; KEGG R04130

Enzymes curated in Swiss-Prot (1 proteins, 1 organisms):
- Paenarthrobacter nicotinovorans (Arthrobacter nicotinovorans): dhpH, 2,6-dihydroxypyridine 3-monooxygenase (Q93NG3; experimental; PMID:11514508)

Literature: PMID:4636328, PMID:4344227
